Pathway: L-histidine degradation into L-glutamate
Organism: Burkholderia thailandensis (strain ATCC 700388 / DSM 13276 / CCUG 48851 / CIP 106301 / E264)

Class: Amino-acid degradation

Sub-pathway: N-formimidoyl-L-glutamate from L-histidine
Step 3 of 3: Imidazolonepropionase, gene hutI (BTH_I1824), UniProt Q2SXJ3, EC 3.5.2.7
  4-imidazolone-5-propanoate + H2O = N-formimidoyl-L-glutamate [RHEA:23660]
  Cofactors: Zn(2+), Fe(3+)
  Location: Cytoplasm
  Function: Catalyzes the hydrolytic cleavage of the carbon-nitrogen bond in imidazolone-5-propanoate to yield N-formimidoyl-L-glutamate. It is the third step in the universal histidine degradation pathway.
  Evidence for the pathway: by sequence model
